Regulon: LexA regulon
Species: Shewanella loihica PV-4
Database: RegPrecise 3
Biological process: SOS response
Effector: DNA damage
Regulator family: LexA
Regulator locus tag: Shew_0127
Regulog: LexA - Shewanellaceae
Regulator type: Transcription factor
Regulation mode: repressor
Size: 17 genes in 10 operons
Method: comparative genomics reconstruction; positions are relative to the first gene's start codon

Regulated operons:
Operon recG
  Site: ATATGTATATATTTACAGTA at -71 (score 5.1)
  recG (Shew_3507): ATP-dependent DNA helicase RecG (EC 3.6.1.-)
Operon lexA-sulA
  Sites: TACTGTATATACTGACAGGT at -45 (score 4.9); TACTGTATGGAAAGACAGGA at -26 (score 4.8)
  lexA (Shew_0127): SOS-response repressor and protease LexA (EC 3.4.21.88)
  sulA (Shew_0126): Cell division inhibitor sulA
Operon topB
  Site: TACTGTTAATTTATACAGTA at -32 (score 5.9)
  topB (Shew_2299): DNA topoisomerase III (EC 5.99.1.2)
Operon recA-recX
  Site: TACTGTATGATTGTACAGTA at -127 (score 5.6)
  recA (Shew_1215): Recombinase A
  recX (Shew_1216): Regulatory protein RecX
Operon recN
  Sites: TACTGTATAAAAATTCAGTA at -62 (score 5.7); TACTGTGCATGAATACAGTA at -40 (score 4.9)
  recN (Shew_1196): DNA repair protein RecN
Operon dinG-SO1818-SO1817
  Site: CACTGTTATTATGTACAGCA at -43 (score 5.4)
  dinG (Shew_2483): ATP-dependent helicase DinG/Rad3
  SO1818 (Shew_2484): protein of unknown function DUF81
  SO1817 (Shew_2485): Primosomal replication protein N prime-like protein
Operon yebG-yebR
  Site: AACTGTATATAAAAACAGTG at -31 (score 5.7)
  yebG (Shew_1799): SOS regulon DNA damage-inducible protein
  yebR (Shew_1800): COG1956, GAF domain-containing protein
Operon dinB
  Site: TACTGTTTAAATGTACAGTA at -43 (score 5.9)
  dinB (Shew_2871): DNA polymerase IV (EC 2.7.7.7)
Operon imuA-imuB-dnaE2
  Site: TACTGTATTTATATACAGTG at -145 (score 6.1)
  imuA (Shew_2102): Predicted RecA/RadA recombinase
  imuB (Shew_2101): DNA polymerase-like protein PA0670
  dnaE2 (Shew_2100): DNA polymerase III alpha subunit (EC 2.7.7.7)
Operon xerC
  Site: CGCTGTTTATTTATACAGTG at -299 (score 5.5)
  xerC (Shew_3147): Integron integrase IntI2
